Pathway figure: Ozone: a natural bioactive molecule with antioxidant property as potential new strategy in aging and in neurodegenerative disorders
Paper: Ozone: a natural bioactive molecule with antioxidant property as potential new strategy in aging and in neurodegenerative disorders. Catia Scassellati, et al. Ageing Res Rev. 2020 Nov;63:101138-101138. PMC7428719, F1
Text mining of the figure suggests these Homo sapiens genes: CAT, NQO1, MTOR

Caption: Molecular mechanisms linked to antioxidant/pro-authophagy activities of ozone (O3) via Nfr2 signalling.In the absence of stimuli, Nrf2 (nuclear factor erythroid 2–related factor 2) binds to its repressor Keap1 (kelch-like ECH-associated protein), an adapter between Nrf2 and Cullin 3 (Cul3) protein, which leads to ubiquitination followed by proteasome degradation. When O3 is administrated, it dissolves immediately and it reacts with PUFA (Poly-Unsaturated Fatty Acids) leading to the formation of fundamental messengers such as hydrogen peroxide (H2O2), 4-hydroxynonenal (4HNE) and lipid oxidation products (LOPs). These messengers can influence the modifications of cysteine residues present in Keap1 (S-HNE or ―S―S) inhibiting ubiquitin conjugation to Nrf2 by the Keap1 complex and provoking the nuclear accumulation of Nrf2. Once in the nucleus, Nrf2 dimerizes and binds to cis-acting DNA AREs (Antioxidant Response Elements) in different genes: Heme Oxygenase 1 (HO-1), Superoxide dismutases (SOD), Glutathione peroxidase (GSH-Px), Glutathione-S-Transferase (GST), Catalase (CAT), GSH-reductase (GR), NADPH quinone oxidoreductase 1 (NQO1), Heat Shock Proteins (HSPs), Cytochrome P450 monooxygenase (CYP450), Thioredoxin reductase (TrxR), phase II enzymes (UDP-glucuronosyltransferases, UGTs; N-acetyltransferases, NATs, sulfotransferases, SULTs).A) O3 involves casein kinase 2 (CK2), a regulator of the Nrf2 activity through its phosphorylation, and MAPK (mitogen-activated protein kinase) signalling pathway, that is inhibited with consequent inactivation of oxidative stress and apoptosis by O3 administration.B) O3 modulates the degradation protein systems (autophagy), via activation of the AMP-activated protein kinase (AMPK)/mammalian target of rapamycin (mTOR) signaling pathway.C) O3 downregulates inducible nitric oxide synthase (iNOS), which generates nitric oxide (NO) via NF-κB (Nuclear Factor Kappa B Subunit 1) pathway. (CO = carbon monoxide).
